Bilirubin
Salmo salar, Comparative Toxicogenomics Database, MeSH D001663

Effects on cell and tissue processes:
- [Dichlorodiphenyl Dichloroethylene affects porphyrin-containing compound metabolic process] which results in decreased abundance of Bilirubin, in Hepatocytes, Cells, Cultured (PMID 29148584)
